Organism: Homo sapiens
Source: CollecTRI2
Regulator class: candidate transcription cofactor
Content: signed links from curated resources and from text mining of abstracts (ExTRI2); counts in brackets are statements of an increase or a decrease

Activated targets (2):
- CDC42 (cell division cycle 42): ExTRI2; PMID 22300583
- ESR1 (estrogen receptor 1): ExTRI2 (2 up, 0 down); PMID 17505058

Regulator: BCAS3 (BCAS3 microtubule associated cell migration factor)
